EC 2.1.1.128: (RS)-norcoclaurine 6-O-methyltransferase (BRENDA)
Synonyms: (R,S)-norcoclaurine 6-O-methyltransferase, (S)-Coclaurine N-methyltransferase, (S)-norcoclaurine 6-O-methyltransferase, (S)-norcoclaurine-6-O-methyltransferase, 3’-hydroxy-N-methylcoclaurine 4’-O-methyltransferase, 6-OMT, 6OMT, Ec4’OMT, Methyltransferase, (S)-coclaurine N-, Methyltransferase, norlaudanosoline, NLS-OMT, Norcoclaurine 6-O-methyltransferase, Ps6OMT, S-Adenosyl-L-methionine:(S)-coclaurine-N-methyltransferase, S-Adenosyl-L-methionine:norcoclaurine 6-O-methyltransferase, S-Adenosylmethionine:(R),(S)-norlaudanosoline-6-O-methyltransferase
BRENDA pathways: (S)-reticuline biosynthesis
KEGG pathways: Biosynthesis of secondary metabolites; Isoquinoline alkaloid biosynthesis
MetaCyc pathways: (S)-reticuline biosynthesis I; crotonosine biosynthesis

Protein:
- Argemone platyceras, Papaver somniferum, Coptis japonica, Eschscholzia californica, Thalictrum flavum subsp. glaucum [Rueffer 1983, Sato 1994, Inui 2007, Apuya 2008, Kato 2007, Morishige 2010, Robin 2016]
- cv. Louisiana and Marianne; Papaver somniferum [Samanani 2006]
- opium poppy, cultivar Bea's Choice; Papaver somniferum [Desgagne-Penix 2012]
- 6OMT (Q6WUC1); Papaver somniferum [Galanie 2015]
- 6OMT (Q6WUC1) (cultivar BR086); Papaver somniferum [Pathak 2013]
- A0A2Z5FRS1, A0A2Z5FRS5 (A0A2Z5FRS1: isoform 6OMT1; A0A2Z5FRS5: isoform 6OMT2); Coptis chinensis [He 2018]
- A0A2Z5FRT2; Coptis teeta [He 2018]
- Q9LEL6; Coptis japonica [Inui 2007]

Reaction and mechanism:
- S-adenosyl-L-methionine + (RS)-norcoclaurine = S-adenosyl-L-homocysteine + (RS)-coclaurine (bi-bi ping-pong mechanism); Coptis japonica [Sato 1994]

Natural substrates and products:
- S-adenosyl-L-homocysteine + (S)-reticuline -> S-adenosyl-L-methionine + 3'-hydroxy-N-methyl-(S)-coclaurine; Coptis japonica [Inui 2007]
- S-adenosyl-L-methionine + (RS)-norcoclaurine -> S-adenosyl-L-homocysteine + (RS)-coclaurine; Papaver somniferum [Apuya 2008, Pathak 2013]
- S-adenosyl-L-methionine + (S)-norcoclaurine -> S-adenosyl-L-homocysteine + (S)-coclaurine; Coptis japonica [Inui 2007, Kato 2007]
- S-adenosyl-L-methionine + (S)-norcoclaurine -> S-adenosyl-L-homocysteine + (S)-coclaurine (putative rate-limiting step enzymes in benzylisoquinoline alkaloid biosynthesis); Papaver somniferum, Coptis japonica [Samanani 2006, Inui 2007]
- S-adenosyl-L-methionine + (S)-norlaudanosoline -> S-adenosyl-L-homocysteine + 6-O-methylnorlaudanosoline (putative rate-limiting step enzymes in benzylisoquinoline alkaloid biosynthesis); Eschscholzia californica [Inui 2007]

Substrates and products:
- S-Adenosyl-L-methionine + (R)-norlaudanosoline -> S-Adenosyl-L-homocysteine + 6-O-methylnorlaudanosoline + 7-O-methylnorlaudanosoline; Coptis japonica [Sato 1994]
- S-Adenosyl-L-methionine + (R)-norlaudanosoline -> S-Adenosyl-L-homocysteine + 6-O-methylnorlaudanosoline + 7-O-methylnorlaudanosoline (92% of the activity with (S)-norlaudanosoline; product: 6-O-methylnorlaudanosoline + 7-O-methylnorlaudanosoline in the ratio 8:2); Argemone platyceras [Rueffer 1983]
- S-Adenosyl-L-methionine + (R,S)-2,3-dihydroxy-9,10-dimethoxytetrahydroprotoberberine -> S-Adenosyl-L-homocysteine + ? (5% of the activity with (S)-norlaudanosoline); Argemone platyceras [Rueffer 1983]
- S-Adenosyl-L-methionine + (R,S)-4'-O-methylnorlaudanosoline -> S-Adenosyl-L-homocysteine + norprotosinomenine (34% of the activity with (S)-norlaudanosoline); Argemone platyceras [Rueffer 1983]
- S-Adenosyl-L-methionine + (R,S)-5'-O-methylnorlaudanosoline -> S-Adenosyl-L-homocysteine + 6-O-methyllaudanosoline (81% of the activity with (S)-norlaudanosoline); Argemone platyceras [Rueffer 1983]
- S-adenosyl-L-methionine + (R,S)-norlaudanosoline -> S-adenosyl-L-homocysteine + (RS)-6-O-methylnorlaudanosoline; Thalictrum flavum subsp. glaucum [Robin 2016]
- S-adenosyl-L-methionine + (R,S)-norlaudanosoline -> S-adenosyl-L-homocysteine + 6-O-methylnorlaudanosoline + 7-O-methylnorlaudanosoline; Argemone platyceras, Coptis japonica [Rueffer 1983, Sato 1994]
- S-adenosyl-L-methionine + (S)-norcoclaurine -> S-adenosyl-L-homocysteine + (S)-coclaurine; Eschscholzia californica, Coptis chinensis, Coptis teeta [Inui 2007, He 2018]
- S-adenosyl-L-methionine + (S)-norcoclaurine -> S-adenosyl-L-homocysteine + (S)-coclaurine (preferred substrate); Papaver somniferum [Desgagne-Penix 2012]
- S-adenosyl-L-methionine + (S)-norcoclaurine => S-adenosyl-L-homocysteine + (S)-coclaurine; Coptis japonica [Morishige 2010]
- S-adenosyl-L-methionine + (S)-norlaudanosoline -> S-adenosyl-L-homocysteine + 6-O-methylnorlaudanosoline; Papaver somniferum, Coptis japonica [Desgagne-Penix 2012, Morishige 2010]
- S-adenosyl-L-methionine + (S)-norlaudanosoline -> S-adenosyl-L-homocysteine + 6-O-methylnorlaudanosoline + 7-O-methylnorlaudanosoline (activity with (R,S)-norlaudanosoline is 76% of the activity with (S)-norcoclaurine); Coptis japonica [Sato 1994]
- S-adenosyl-L-methionine + (S)-norlaudanosoline -> S-adenosyl-L-homocysteine + 6-O-methylnorlaudanosoline + 7-O-methylnorlaudanosoline (product: 6-O-methylnorlaudanosoline + 7-O-methylnorlaudanosoline in the ratio 8:2); Argemone platyceras [Rueffer 1983]
- S-Adenosyl-L-methionine + (S)-scoulerine -> S-Adenosyl-L-homocysteine + jatrorrhizine (1% of the activity with (S)-norlaudanosoline); Argemone platyceras [Rueffer 1983]
- S-Adenosyl-L-methionine + 2,3-dihydroxy-9,10-dimethoxyprotoberberine -> S-Adenosyl-L-homocysteine + tetrahydrojatrorrhizine (7% of the activity with (S)-norlaudanosoline); Argemone platyceras [Rueffer 1983]
- S-adenosyl-L-methionine + laudanosoline -> ? (low activity); Eschscholzia californica, Coptis japonica [Inui 2007]
- S-Adenosyl-L-methionine + laudanosoline -> S-Adenosyl-L-homocysteine + tetrahydrocolumbamine (79% of the activity with (S)-norlaudanosoline); Argemone platyceras [Rueffer 1983]
- S-Adenosyl-L-methionine + norcoclaurine -> S-Adenosyl-L-homocysteine + ? ((S)-norcoclaurine and (R)-norcoclaurine); Coptis japonica [Sato 1994]

Metals and ions:
- the enzyme requires divalent cations for activity; Coptis japonica [Morishige 2010]

Activators (+):
- WRKY1 (CjWRKY1 is a necessary regulator to control overall gene expression in berberine biosynthesis); Coptis japonica [Kato 2007]

Inhibitors (-):
- not inhibited by chloromercuribenzenesulfonate and iodoacetamide; Coptis japonica [Morishige 2010]
- not inhibitory: berberine up to 1 mM; Thalictrum flavum subsp. glaucum [Robin 2016]
- 5,6-Dihydro-9,10-dimethoxybenzo[g]-1,3-benzodioxolo[5,6-a]quinolizium (10 mM, 50% inhibition); Coptis japonica [Sato 1994]
- Co2+; Argemone platyceras [Rueffer 1983]
- Co2+ (5 mM, severe inhibition); Coptis japonica [Sato 1994]
- Cu2+; Argemone platyceras [Rueffer 1983]
- Cu2+ (5 mM, severe inhibition); Coptis japonica [Sato 1994]
- Fe2+; Argemone platyceras [Rueffer 1983]
- Fe2+ (5 mM, severe inhibition); Coptis japonica [Sato 1994]
- Hg2+; Argemone platyceras [Rueffer 1983]
- iodobenzoate; Argemone platyceras [Rueffer 1983]
- Mn2+; Argemone platyceras [Rueffer 1983]
- Mn2+ (5 mM, severe inhibition); Coptis japonica [Sato 1994]
- Ni2+; Argemone platyceras [Rueffer 1983]
- Ni2+ (5 mM, severe inhibition); Coptis japonica [Sato 1994]
- PCMB; Argemone platyceras [Rueffer 1983]
- S-adenosyl-L-homocysteine; Argemone platyceras, Coptis japonica [Rueffer 1983, Sato 1994, Morishige 2010]
- sanguinarine (slow tight-binding inhibitor); Thalictrum flavum subsp. glaucum [Robin 2016]
- Sn2+; Argemone platyceras [Rueffer 1983]
- Zn2+; Argemone platyceras [Rueffer 1983]
- Zn2+ (5 mM, severe inhibition); Coptis japonica [Sato 1994]

Ki:
- 10 mM for 5,6-Dihydro-9,10-dimethoxybenzo[g]-1,3-benzodioxolo[5,6-a]quinolizium; Coptis japonica [Sato 1994]

IC50:
- 0.18 mM for S-adenosyl-L-homocysteine (using (S)-norlaudanosoline as cosubstrate, in 0.3 M Tris-HCl (pH 7.5), 25mM sodium ascorbate, at 30°C); Coptis japonica [Morishige 2010]

KM:
- 0.015 mM for (R,S)-norlaudanosoline (pH 8.0, 30°C); Thalictrum flavum subsp. glaucum [Robin 2016]
- 0.05 mM for S-adenosylmethionine (with (S)-norlaudanosoline as cosubstrate); Argemone platyceras [Rueffer 1983]
- 0.2 mM for (R,S)-norlaudanosoline; Argemone platyceras [Rueffer 1983]
- 0.3 mM for (R,S)-laudanosoline; Argemone platyceras [Rueffer 1983]
- 1.1 mM for (R,S)-4'-O-methylnorlaudanosoline; Argemone platyceras [Rueffer 1983]
- 2.23 mM for (R,S)-norlaudanosoline; Coptis japonica [Sato 1994]
- 3.95 mM for S-adenosyl-L-methionine; Coptis japonica [Sato 1994]

kcat:
- 0.15 s-1 for (R,S)-norlaudanosoline (pH 8.0, 30°C); Thalictrum flavum subsp. glaucum [Robin 2016]

Function:
- malfunction (suppression of norcoclaurine 6-O-methyltransferase transcript levels significantly suppresses total alkaloid accumulation in opium poppy (73% compared to the controls). However, the relative abundance of morphine increased to 55% of the total alkaloid content. Suppression of the enzyme does not significantly affect (S)-3'-hydroxy-N-methylcoclaurine 1 or (S)-3'-hydroxy-N-methylcoclaurine 2 transcript levels); Papaver somniferum [Desgagne-Penix 2012]

Expression:
- up-regulated (enzyme expression is upregulated in the high papaverine mutant pap1); Papaver somniferum [Pathak 2013]
- up-regulated (the over-expression of regulatory factors AP2G, AN1-like, ERF2, GARP, MDB025 and WRKY1 increases the levels of codeinone reductase, (S-adenosyl-L-methionine:3'-hydroxy-N-methylcoclaurine 4'-O-methyltransferase) and (R,S)-norcoclaurine 6-O-methyltransferase transcripts by 10- to more than 100fold. The transcriptional activations translate into an enhancement of alkaloid production in opium poppy of up to at least 10fold); Papaver somniferum [Apuya 2008]

Localisation:
- cytoplasm (immunogold labelling studies show the strict association with electron dense regions of the peripheral cytoplasm of sieve elements); Papaver somniferum [Samanani 2006]
- protoplast; Coptis japonica [Kato 2007]

Source tissue:
- gene transcripts detected in all organs with highest levels in root and stem and lowest in leaf; Papaver somniferum [Samanani 2006]
- cell culture; Papaver somniferum, Argemone platyceras, Coptis japonica [Rueffer 1983, Sato 1994]
- flower (low enzyme level); Papaver somniferum [Samanani 2006]
- leaf (low enzyme level); Papaver somniferum [Samanani 2006]
- phloem (sieve elements of the phloem adjacent or proximal to laticifers); Papaver somniferum [Samanani 2006]
- root; Papaver somniferum [Samanani 2006]
- seed (constant enzyme level over 16 days of germination); Papaver somniferum [Samanani 2006]
- seedling; Coptis japonica [Inui 2007]
- stem; Papaver somniferum [Samanani 2006]

Subunits:
- x * 38500, immunoblotting; Papaver somniferum [Samanani 2006]
- x * 40000, SDS-PAGE; Coptis japonica [Sato 1994]
- x * 40000, SDS-PAGE, recombinant Ec4OMT; Eschscholzia californica [Inui 2007]
- dimer; Coptis japonica [Morishige 2010]

Molecular weight:
- 38500 Da (x * 38500, immunoblotting); Papaver somniferum [Samanani 2006]
- 40000 Da (x * 40000, SDS-PAGE); Coptis japonica [Sato 1994]
- 40000 Da (x * 40000, SDS-PAGE, recombinant Ec4OMT); Eschscholzia californica [Inui 2007]
- 47000 Da (gel filtration); Argemone platyceras [Rueffer 1983]
- 85000 Da (gel filtration, recombinant protein); Thalictrum flavum subsp. glaucum [Robin 2016]
- 95000 Da (gel filtration); Coptis japonica [Sato 1994]

pH optimum:
- 7.5; Argemone platyceras [Rueffer 1983]
- 7.5 (OMT enzyme assay); Coptis japonica [Inui 2007]
- 9; Coptis japonica [Sato 1994]

pH range:
- 7-9.5 (about 50% of maximal activity at pH 7.0 and 9.5); Coptis japonica [Sato 1994]

Temperature optimum:
- 25 °C (culture condition for Coptis japonica); Coptis japonica [Kato 2007]
- 30 °C (OMT enzyme assay); Coptis japonica [Inui 2007]
- 35 °C; Argemone platyceras [Rueffer 1983]

Thermal stability:
- 30 °C (half-life: 8 h); Argemone platyceras [Rueffer 1983]

Stability:
- complete loss of activity after freezing in 30% glycerol solution; Argemone platyceras [Rueffer 1983]

Storage:
- 4°C, 50% loss of activity after 4 weeks; Argemone platyceras [Rueffer 1983]

Crystal structure:
- structures of apo-6OMT, the binary complex 6OMT/SAH and the two ternary complexes 6OMT/SAH/norlaudanosoline and 6OMT/SAH/sanguinarine, refined to a resolution of 2.6, 1.9, 1.6 and 1.8 A, respectively; Thalictrum flavum subsp. glaucum [Robin 2016]

Cloning:
- canadine-producing Saccharomyces cerevisiae strain harbors expression cassettes for seven heterologous enzymes: Papaper somniferum norcoclaurine 6-O-methyltransferase (Ps6OMT), Papaver somniferum 3'-hydroxy-N-methylcoclaurine 4'-O-methyltransferase 2 (Ps4'OMT), Papapver somniferum coclaurine N-methyltransferase (PsCNMT), Papaver somniferum berberine bridge enzyme (PsBBE), Thalictrum flavum scoulerine 9-O-methyltransferase (TfS9OMT), Thalictrum flavum canadine synthase (TfCAS), and Arabidopsis thaliana cytochrome P450 reductase 1 (CPR). The expression cassettes for the methyltransferases Ps6OMT, PsCNMT, and Ps4'OMT and the cytochrome P450 reductase CPR were chromosomally integrated, TfS9OMT and TfCAS are expressed from a high-copy plasmid, and PsBBE is expressed from a second high-copy plasmid; Papaver somniferum [Galanie 2015]
- expressed as His-tag fusion protein in Escherichia coli ER2566pLys S; Papaver somniferum [Samanani 2006]
- expressed in Escherichia coli; Eschscholzia californica [Inui 2007]
- expressed in Escherichia coli BL21(DE3) cells; Coptis japonica [Morishige 2010]
- expressed in Eschscholzia californica; Coptis japonica [Inui 2007]
- expression in Escherichia coli; Coptis chinensis, Coptis teeta, Thalictrum flavum subsp. glaucum [He 2018, Robin 2016]
- full-length cDNA of Coptis japonica 6OMT is cloned into the binary vector pBITXEl2 for introduction into Agrobacterium tumefaciens, for infection Eschscholzia californica seedlings are co-cultured with Agrobacterium tumefaciens; Coptis japonica [Inui 2007]
- into the pET-21d vector for expression in Escherichia coli BL21DE3 cells; Coptis japonica [Inui 2007]

Purification:
- partial; Argemone platyceras [Rueffer 1983]
- Q-Sepharose column chromatography and Bio-Gel HTP column chromatography; Coptis japonica [Morishige 2010]
- recombinant protein using His-tag; Papaver somniferum [Samanani 2006]

Application:
- medicine (a Saccharomyces cerevisiae strain is engineered to express seven heterologous enzymes (Papaper somniferum norcoclaurine 6-O-methyltransferase (Ps6OMT), Papaver somniferum 3'-hydroxy-N-methylcoclaurine 4'-O-methyltransferase 2 (Ps4'OMT), Papapver somniferum coclaurine N-methyltransferase (PsCNMT), Papaver somniferum berberine bridge enzyme (PsBBE), Thalictrum flavum scoulerine 9-O-methyltransferase (TfS9OMT), Thalictrum flavum canadine synthase (TfCAS), and Arabidopsis thaliana cytochrome P450 reductase 1 (CPR)), resulting in protoberberine alkaloid production from a simple benzylisoquinoline alkaloid precursor. A number of strategies are implemented to improve flux through the pathway, including enzyme variant screening, genetic copy number variation, and culture optimization. This leads to an over 70-fold increase in canadine titer up to 1.8 mg/l. Increased canadine titers enable extension of the pathway to produce berberine, a major constituent of several traditional medicines in a microbial host. This strain is viable at pilot scale); Papaver somniferum [Galanie 2015]
- synthesis (production of the economically important analgesic morphine and the antimicrobial agent berberine); Eschscholzia californica, Coptis japonica [Inui 2007]

Names used:
- (R,S)-norcoclaurine 6-O-methyltransferase; Papaver somniferum, Coptis japonica [Apuya 2008, Kato 2007]
- (S)-norcoclaurine 6-O-methyltransferase; Papaver somniferum [Samanani 2006, Desgagne-Penix 2012]
- (S)-norcoclaurine-6-O-methyltransferase; Papaver somniferum [Pathak 2013]
- 3-hydroxy-N-methylcoclaurine 4-O-methyltransferase (Ec4OMT shows clear 6-O-methylation activity for norcoclaurine and produced coclaurine); Eschscholzia californica [Inui 2007]
- 6-OMT; Coptis japonica [Morishige 2010]
- 6OMT; Papaver somniferum, Coptis japonica, Thalictrum flavum subsp. glaucum [Samanani 2006, Inui 2007, Kato 2007, Desgagne-Penix 2012, Pathak 2013, Robin 2016]
- 6OMT1; Coptis chinensis [He 2018]
- 6OMT2; Coptis chinensis [He 2018]
- 7OMT; Coptis teeta [He 2018]
- Ec4OMT; Eschscholzia californica [Inui 2007]
- Norcoclaurine 6-O-methyltransferase; Eschscholzia californica, Coptis japonica, Papaver somniferum [Inui 2007, Desgagne-Penix 2012]
- Ps6OMT; Papaver somniferum [Apuya 2008]
- S-Adenosyl-L-methionine:norcoclaurine 6-O-methyltransferase; Coptis japonica [Morishige 2010]

References:
[Rueffer 1983] Rueffer, M.; Nagakura, N.; Zenk, M.H. Partial purification and properties of S-adenosylmethionine:(R),(S)-norlaudanosoline-6-O-methyltransferase from Argemone platyceras cell culture (1983), J. Med. Plant Res., 49, 131-137.
[Sato 1994] Sato, F.; Tsujita, T.; Katagiri, Y.; Yoshida, S.; Yamada, Y. Purification and characterization of S-adenosyl-L-methionine:norcoclaurine 6-O-methyltransferase from cultured Coptis japonica cells (1994), Eur. J. Biochem., 225, 125-131.
[Samanani 2006] Samanani, N.; Alcantara, J.; Bourgault, R.; Zulak, K.G.; Facchini, P.J. The role of phloem sieve elements and laticifers in the biosynthesis and accumulation of alkaloids in opium poppy (2006), Plant J., 47, 547-563.
[Inui 2007] Inui, T.; Tamura, K.; Fujii, N.; Morishige, T.; Sato, F. Overexpression of Coptis japonica norcoclaurine 6-O-methyltransferase overcomes the rate-limiting step in Benzylisoquinoline alkaloid biosynthesis in cultured Eschscholzia californica (2007), Plant Cell Physiol., 48, 252-262.
[Apuya 2008] Apuya, N.R.; Park, J.H.; Zhang, L.; Ahyow, M.; Davidow, P.; Van Fleet, J.; Rarang, J.C.; Hippley, M.; Johnson, T.W.; Yoo, H.D.; Trieu, A.; Krueger, S.; Wu, C.Y.; Lu, Y.P.; Flavell, R.B.; Bobzin, S.C. Enhancement of alkaloid production in opium and California poppy by transactivation using heterologous regulatory factors (2008), Plant Biotechnol. J., 6, 160-175.
[Kato 2007] Kato, N.; Dubouzet, E.; Kokabu, Y.; Yoshida, S.; Taniguchi, Y.; Dubouzet, J.G.; Yazaki, K.; Sato, F. Identification of a WRKY protein as a transcriptional regulator of benzylisoquinoline alkaloid biosynthesis in Coptis japonica (2007), Plant Cell Physiol., 48, 8-18.
[Desgagne-Penix 2012] Desgagne-Penix, I.; Facchini, P. Systematic silencing of benzylisoquinoline alkaloid biosynthetic genes reveals the major route to papaverine in opium poppy (2012), Plant J., 72, 331-344.
[Morishige 2010] Morishige, T.; Tamakoshi, M.; Takemura, T.; Sato, F. Molecular characterization of O-methyltransferases involved in isoquinoline alkaloid biosynthesis in Coptis japonica (2010), Proc. Jpn. Acad. Ser. B, 86, 757-768.
[Pathak 2013] Pathak, S.; Lakhwani, D.; Gupta, P.; Mishra, B.; Shukla, S.; Asif, M.; Trivedi, P. Comparative transcriptome analysis using high papaverine mutant of Papaver somniferum reveals pathway and uncharacterized steps of papaverine biosynthesis (2013), PLoS ONE, 8, e65622.
[Galanie 2015] Galanie, S.; Smolke, C. Optimization of yeast-based production of medicinal protoberberine alkaloids (2015), Microb. Cell Fact., 14, 144 .
[He 2018] He, S.; Liang, Y.; Cong, K.; Chen, G.; Zhao, X.; Zhao, Q.; Zhang, J.; Wang, X.; Dong, Y.; Yang, J.; Zhang, G.; Qian, Z.; Fan, W.; Yang, S. Identification and characterization of genes involved in benzylisoquinoline alkaloid biosynthesis in coptis species (2018), Front. Plant Sci., 9, 731 .
[Robin 2016] Robin, A.Y.; Giustini, C.; Graindorge, M.; Matringe, M.; Dumas, R. Crystal structure of norcoclaurine-6-O-methyltransferase, a key rate-limiting step in the synthesis of benzylisoquinoline alkaloids (2016), Plant J., 87, 641-653 .